Pathway figure: Pathways required for the role of CDCP1 in EGF/EGFR-induced cell morphological changes and increased cell migration
Paper: The Cell Surface Glycoprotein CUB Domain-containing Protein 1 (CDCP1) Contributes to Epidermal Growth Factor Receptor-mediated Cell Migration. Ying Dong, et al. J Biol Chem. 2012 Mar 23;287(13):9792-9803. PMC3322992, FIGURE 8
Automatic matches of the figure's words to Homo sapiens gene names (unchecked): EGF, CDCP1, EGFR

Caption: Schematic representation of pathways required for the role of CDCP1 in EGF/EGFR-induced cell morphological changes and increased cell migration. CDCP1 mediates, at least in part, EGF/EGFR-induced cell morphological changes and increased migration. EGF signals via EGFR (as indicated through use of the EGFR antagonist AG1478) to induce signaling via ERK that leads to up-regulation of CDCP1 mRNA and protein. Targeting of CDCP1 either via silencing of its mRNA or through use of an anti-CDCP1 function blocking antibody is effective at reducing these EGF-induced effects. Approaches that disrupt CDCP1 function may be useful to inhibit progression of malignancies driven by EGFR signaling, such as ovarian cancer, and those resistant to anti-EGFR drugs because of activating mutations in the RAS/RAF/MEK/ERK pathway.
